Organism: Homo sapiens
Source: CORUM
Cell line: HEK293T cells transfected with mouse Ltbp4
Purification: anti bait coimmunoprecipitation
Reference: PMID 27148972

Subunits (2):
- GDF11 (growth differentiation factor 11): Growth/differentiation factor 11
- LTBP4 (latent transforming growth factor beta binding protein 4): Latent-transforming growth factor beta-binding protein 4

Complex: GDF11-LTBP4 complex
LTBP4 not only binds myostatin (GDF8; CORUM-ID. 9923), but also binds GDF11. The level of myostatin (GDF8) transcripts are approximately ten times higher than those of GDF11 in muscles. This suggests that for muscle development myostatin (GDF8) sequestration is more relevant than sequestration of GDF11 (PMID: 27148972).
Functions: regulation of transforming growth factor beta receptor signaling pathway; cytokine-mediated signaling pathway; regulation of muscle cell differentiation
